Thiamine diphosphate biosynthesis in Fervidobacterium nodosum (strain ATCC 35602 / DSM 5306 / Rt17-B1)

Class: Cofactor biosynthesis

Member: Thiamine thiazole synthase, gene thi4 (Fnod_1422), UniProt A7HMY3, EC 2.4.2.59
  hydrogen sulfide + glycine + NAD(+) = ADP-5-ethyl-4-methylthiazole-2-carboxylate + nicotinamide + 3 H2O + H(+) [RHEA:55704]
  Cofactors: Fe(2+)
  Evidence for the pathway: by sequence model
